MNXR155160: Transport of 15-Tetracosenoate, Active Transport

Reaction: (15Z)-tetracosenoate (MNXM1108399) [side 1] + H(+) (MNXM1) [side 2] + ADP (MNXM40333) [side 2] + phosphate (MNXM9) [side 2] = (15Z)-tetracosenoate (MNXM1108399) [side 2] + ATP (MNXM3) [side 2] + H2O (WATER) [side 2]
Mass and charge balanced. Transport between compartments.
Compounds:
- (15Z)-tetracosenoate (MNXM1108399; chebi:32392), C24H45O2, charge -1, SMILES CCCCCCCC/C=C\CCCCCCCCCCCCCC(=O)[O-]
- H(+) (MNXM1; mnx:PROTON), H, charge 1, SMILES [H+]
- ADP (MNXM40333; chebi:456216), C10H12N5O10P2, charge -3, SMILES NC1=NC=NC2=C1N=CN2[C@@H]1O[C@H](COP(=O)([O-])OP(=O)([O-])[O-])[C@@H](O)[C@H]1O
- phosphate (MNXM9; chebi:43474), HO4P, charge -2, SMILES [H]OP(=O)([O-])[O-]
- ATP (MNXM3; chebi:30616), C10H12N5O13P3, charge -4, SMILES NC1=NC=NC2=C1N=CN2[C@@H]1O[C@H](COP(=O)([O-])OP(=O)([O-])OP(=O)([O-])[O-])[C@@H](O)[C@H]1O
- H2O (WATER; mnx:WATER), H2O, charge 0, SMILES [H]O[H]

The same reaction in each source database:
- BiGG CE2513ATP (Transport of 15-Tetracosenoate, Active Transport): ADP C10H12N5O10P2 [cytosol] + H+ [cytosol] + Phosphate [cytosol] + Nervonic acid [extracellular] = ATP C10H12N5O13P3 [cytosol] + H2O H2O [cytosol] + Nervonic acid [cytosol]
- VMH CE2513ATP: Water [cytosol] + ATP [cytosol] + nervonate [cytosol] => h [cytosol] + ADP [cytosol] + hydrogenphosphate [cytosol] + nervonate [extracellular]
